Altered glucose metabolism in cardiac hypertrophy
Glucose metabolism and cardiac hypertrophy. Stephen C. Kolwicz, et al. Cardiovasc Res. 2011 May 1;90(2):194-201. PMC3078804, F2

Altered glucose metabolism in cardiac hypertrophy. Key changes in the metabolic pathway have been colour coded. Green: increased; Red: decreased; Blue: no change; Black: unknown. F-6-P, fructose-6-phosphate; G-6-P, glucose-6-phosphate; G6PD, glucose-6-phosphate dehydrogenase; GFAT, glutamine fructose-6-phosphate amidotransferase; GLUT, glucose transporter; LDH, lactate dehydrogenase; ME, malic enzyme; NADH, reduced nicotinamide adenine dinucleotide; OMC, oxoglutarate-malate carrier; TCA, tricarboxylic acid.
